ModelSEED biochemistry: EC 1.1.1 (part 9 of 21)

2397 reactions.

rxn35982 | alcohol dehydrogenase [NAD(P)+] | NADP + methylbutenol <=> NADPH + H+ + (E)-2-penten-1-al | EC 1.1.1.71; dG'0 8.1 +/- 0.5 kcal/mol (eQuilibrator); MetaCyc ALCOHOL-DEHYDROGENASE-NADP+-RXN; also called alcohol dehydrogenase [NAD(P)]; alcohol:NAD(P)+ oxidoreductase; aldehyde reductase (NADPH/NADH); retinal reductase
rxn35983 | alcohol dehydrogenase [NAD(P)+] | NAD + methylbutenol <=> NADH + H+ + (E)-2-penten-1-al | EC 1.1.1.71; dG'0 8.1 +/- 0.5 kcal/mol (eQuilibrator); MetaCyc ALCOHOL-DEHYDROGENASE-NADP+-RXN; also called alcohol dehydrogenase [NAD(P)]; alcohol:NAD(P)+ oxidoreductase; aldehyde reductase (NADPH/NADH); retinal reductase
rxn35984 | alcohol dehydrogenase [NAD(P)+] | NADP + 1-Pentanol <=> NADPH + 3 H+ + (E)-2-penten-1-al | EC 1.1.1.71; dG'0 8.9 +/- 0.8 kcal/mol (eQuilibrator); MetaCyc ALCOHOL-DEHYDROGENASE-NADP+-RXN; also called alcohol dehydrogenase [NAD(P)]; alcohol:NAD(P)+ oxidoreductase; aldehyde reductase (NADPH/NADH); retinal reductase; not balanced as written (CI:2)
rxn35985 | alcohol dehydrogenase [NAD(P)+] | NAD + 1-Pentanol <=> NADH + 3 H+ + (E)-2-penten-1-al | EC 1.1.1.71; dG'0 8.9 +/- 0.8 kcal/mol (eQuilibrator); MetaCyc ALCOHOL-DEHYDROGENASE-NADP+-RXN; also called alcohol dehydrogenase [NAD(P)]; alcohol:NAD(P)+ oxidoreductase; aldehyde reductase (NADPH/NADH); retinal reductase; not balanced as written (CI:2)
rxn35986 | alcohol dehydrogenase [NAD(P)+] | NADP + H+ + (E)-2-pentenol <=> NADPH + pentanal | EC 1.1.1.71; dG'0 4.9 +/- 0.4 kcal/mol (eQuilibrator); MetaCyc ALCOHOL-DEHYDROGENASE-NADP+-RXN; also called alcohol dehydrogenase [NAD(P)]; alcohol:NAD(P)+ oxidoreductase; aldehyde reductase (NADPH/NADH); retinal reductase; not balanced as written (CI:-2)
rxn35987 | alcohol dehydrogenase [NAD(P)+] | NAD + H+ + (E)-2-pentenol <=> NADH + pentanal | EC 1.1.1.71; dG'0 4.9 +/- 0.4 kcal/mol (eQuilibrator); MetaCyc ALCOHOL-DEHYDROGENASE-NADP+-RXN; also called alcohol dehydrogenase [NAD(P)]; alcohol:NAD(P)+ oxidoreductase; aldehyde reductase (NADPH/NADH); retinal reductase; not balanced as written (CI:-2)
rxn35988 | alcohol dehydrogenase [NAD(P)+] | NADPH + H+ + (Z)-2-buten-1-ol => NADP + 1-methyl-1-propanol | EC 1.1.1.71; dG'0 -16.1 +/- 0.4 kcal/mol (eQuilibrator); MetaCyc ALCOHOL-DEHYDROGENASE-NADP+-RXN; also called alcohol dehydrogenase [NAD(P)]; alcohol:NAD(P)+ oxidoreductase; aldehyde reductase (NADPH/NADH); retinal reductase
rxn35989 | alcohol dehydrogenase [NAD(P)+] | NADH + H+ + (Z)-2-buten-1-ol => NAD + 1-methyl-1-propanol | EC 1.1.1.71; dG'0 -16.1 +/- 0.4 kcal/mol (eQuilibrator); MetaCyc ALCOHOL-DEHYDROGENASE-NADP+-RXN; also called alcohol dehydrogenase [NAD(P)]; alcohol:NAD(P)+ oxidoreductase; aldehyde reductase (NADPH/NADH); retinal reductase
rxn35990 | alcohol dehydrogenase [NAD(P)+] | NADP + H+ + methylbutenol <=> NADPH + pentanal | EC 1.1.1.71; dG'0 6.0 +/- 0.6 kcal/mol (eQuilibrator); MetaCyc ALCOHOL-DEHYDROGENASE-NADP+-RXN; also called alcohol dehydrogenase [NAD(P)]; alcohol:NAD(P)+ oxidoreductase; aldehyde reductase (NADPH/NADH); retinal reductase; not balanced as written (CI:-2)
rxn35991 | alcohol dehydrogenase [NAD(P)+] | NAD + H+ + methylbutenol <=> NADH + pentanal | EC 1.1.1.71; dG'0 6.1 +/- 0.6 kcal/mol (eQuilibrator); MetaCyc ALCOHOL-DEHYDROGENASE-NADP+-RXN; also called alcohol dehydrogenase [NAD(P)]; alcohol:NAD(P)+ oxidoreductase; aldehyde reductase (NADPH/NADH); retinal reductase; not balanced as written (CI:-2)
rxn35992 | alcohol dehydrogenase [NAD(P)+] | NADP + H+ + (+)-Thujan-3-ol <=> NADPH + (S)-(-)-Citronellal | EC 1.1.1.71; MetaCyc ALCOHOL-DEHYDROGENASE-NADP+-RXN; also called alcohol dehydrogenase [NAD(P)]; alcohol:NAD(P)+ oxidoreductase; aldehyde reductase (NADPH/NADH); retinal reductase; not balanced as written (CI:-2)
rxn35993 | alcohol dehydrogenase [NAD(P)+] | NAD + H+ + (+)-Thujan-3-ol <=> NADH + (S)-(-)-Citronellal | EC 1.1.1.71; MetaCyc ALCOHOL-DEHYDROGENASE-NADP+-RXN; also called alcohol dehydrogenase [NAD(P)]; alcohol:NAD(P)+ oxidoreductase; aldehyde reductase (NADPH/NADH); retinal reductase; not balanced as written (CI:-2)
rxn35994 | alcohol dehydrogenase [NAD(P)+] | NADPH + Decanal => NADP + 3 H+ + (+)-Thujan-3-ol | EC 1.1.1.71; MetaCyc ALCOHOL-DEHYDROGENASE-NADP+-RXN; also called alcohol dehydrogenase [NAD(P)]; alcohol:NAD(P)+ oxidoreductase; aldehyde reductase (NADPH/NADH); retinal reductase; not balanced as written (CI:-4)
rxn35995 | alcohol dehydrogenase [NAD(P)+] | NADH + Decanal => NAD + 3 H+ + (+)-Thujan-3-ol | EC 1.1.1.71; MetaCyc ALCOHOL-DEHYDROGENASE-NADP+-RXN; also called alcohol dehydrogenase [NAD(P)]; alcohol:NAD(P)+ oxidoreductase; aldehyde reductase (NADPH/NADH); retinal reductase; not balanced as written (CI:-4)
rxn35996 | alcohol dehydrogenase [NAD(P)+] | NADP + (+)-Thujan-3-ol <=> NADPH + H+ + Geranial | EC 1.1.1.71; MetaCyc ALCOHOL-DEHYDROGENASE-NADP+-RXN; also called alcohol dehydrogenase [NAD(P)]; alcohol:NAD(P)+ oxidoreductase; aldehyde reductase (NADPH/NADH); retinal reductase
rxn35997 | alcohol dehydrogenase [NAD(P)+] | NAD + (+)-Thujan-3-ol <=> NADH + H+ + Geranial | EC 1.1.1.71; MetaCyc ALCOHOL-DEHYDROGENASE-NADP+-RXN; also called alcohol dehydrogenase [NAD(P)]; alcohol:NAD(P)+ oxidoreductase; aldehyde reductase (NADPH/NADH); retinal reductase
rxn35998 | alcohol dehydrogenase [NAD(P)+] | NADPH + (S)-(-)-Citronellal => NADP + H+ + (R)-(+)-alpha-Terpineol | EC 1.1.1.71; MetaCyc ALCOHOL-DEHYDROGENASE-NADP+-RXN; also called alcohol dehydrogenase [NAD(P)]; alcohol:NAD(P)+ oxidoreductase; aldehyde reductase (NADPH/NADH); retinal reductase; not balanced as written (CI:-2)
rxn35999 | alcohol dehydrogenase [NAD(P)+] | NADH + (S)-(-)-Citronellal => NAD + H+ + (R)-(+)-alpha-Terpineol | EC 1.1.1.71; MetaCyc ALCOHOL-DEHYDROGENASE-NADP+-RXN; also called alcohol dehydrogenase [NAD(P)]; alcohol:NAD(P)+ oxidoreductase; aldehyde reductase (NADPH/NADH); retinal reductase; not balanced as written (CI:-2)
rxn36000 | alcohol dehydrogenase [NAD(P)+] | NADPH + Decanal => NADP + 3 H+ + (R)-(+)-alpha-Terpineol | EC 1.1.1.71; MetaCyc ALCOHOL-DEHYDROGENASE-NADP+-RXN; also called alcohol dehydrogenase [NAD(P)]; alcohol:NAD(P)+ oxidoreductase; aldehyde reductase (NADPH/NADH); retinal reductase; not balanced as written (CI:-4)
rxn36001 | alcohol dehydrogenase [NAD(P)+] | NADH + Decanal => NAD + 3 H+ + (R)-(+)-alpha-Terpineol | EC 1.1.1.71; MetaCyc ALCOHOL-DEHYDROGENASE-NADP+-RXN; also called alcohol dehydrogenase [NAD(P)]; alcohol:NAD(P)+ oxidoreductase; aldehyde reductase (NADPH/NADH); retinal reductase; not balanced as written (CI:-4)
rxn36002 | alcohol dehydrogenase [NAD(P)+] | NADPH + H+ + Geranial => NADP + (R)-(+)-alpha-Terpineol | EC 1.1.1.71; MetaCyc ALCOHOL-DEHYDROGENASE-NADP+-RXN; also called alcohol dehydrogenase [NAD(P)]; alcohol:NAD(P)+ oxidoreductase; aldehyde reductase (NADPH/NADH); retinal reductase
rxn36003 | alcohol dehydrogenase [NAD(P)+] | NADH + H+ + Geranial => NAD + (R)-(+)-alpha-Terpineol | EC 1.1.1.71; MetaCyc ALCOHOL-DEHYDROGENASE-NADP+-RXN; also called alcohol dehydrogenase [NAD(P)]; alcohol:NAD(P)+ oxidoreductase; aldehyde reductase (NADPH/NADH); retinal reductase
rxn36004 | alcohol dehydrogenase [NAD(P)+] | NADP + H+ + (-)-thujan-3-ol <=> NADPH + (S)-(-)-Citronellal | EC 1.1.1.71; MetaCyc ALCOHOL-DEHYDROGENASE-NADP+-RXN; also called alcohol dehydrogenase [NAD(P)]; alcohol:NAD(P)+ oxidoreductase; aldehyde reductase (NADPH/NADH); retinal reductase; not balanced as written (CI:-2)
rxn36005 | alcohol dehydrogenase [NAD(P)+] | NAD + H+ + (-)-thujan-3-ol <=> NADH + (S)-(-)-Citronellal | EC 1.1.1.71; MetaCyc ALCOHOL-DEHYDROGENASE-NADP+-RXN; also called alcohol dehydrogenase [NAD(P)]; alcohol:NAD(P)+ oxidoreductase; aldehyde reductase (NADPH/NADH); retinal reductase; not balanced as written (CI:-2)
rxn36006 | alcohol dehydrogenase [NAD(P)+] | NADPH + Decanal => NADP + 3 H+ + (-)-thujan-3-ol | EC 1.1.1.71; MetaCyc ALCOHOL-DEHYDROGENASE-NADP+-RXN; also called alcohol dehydrogenase [NAD(P)]; alcohol:NAD(P)+ oxidoreductase; aldehyde reductase (NADPH/NADH); retinal reductase; not balanced as written (CI:-4)
rxn36007 | alcohol dehydrogenase [NAD(P)+] | NADH + Decanal => NAD + 3 H+ + (-)-thujan-3-ol | EC 1.1.1.71; MetaCyc ALCOHOL-DEHYDROGENASE-NADP+-RXN; also called alcohol dehydrogenase [NAD(P)]; alcohol:NAD(P)+ oxidoreductase; aldehyde reductase (NADPH/NADH); retinal reductase; not balanced as written (CI:-4)
rxn36008 | alcohol dehydrogenase [NAD(P)+] | NADP + (-)-thujan-3-ol <=> NADPH + H+ + Geranial | EC 1.1.1.71; MetaCyc ALCOHOL-DEHYDROGENASE-NADP+-RXN; also called alcohol dehydrogenase [NAD(P)]; alcohol:NAD(P)+ oxidoreductase; aldehyde reductase (NADPH/NADH); retinal reductase
rxn36009 | alcohol dehydrogenase [NAD(P)+] | NAD + (-)-thujan-3-ol <=> NADH + H+ + Geranial | EC 1.1.1.71; MetaCyc ALCOHOL-DEHYDROGENASE-NADP+-RXN; also called alcohol dehydrogenase [NAD(P)]; alcohol:NAD(P)+ oxidoreductase; aldehyde reductase (NADPH/NADH); retinal reductase
rxn36010 | alcohol dehydrogenase [NAD(P)+] | NADP + 1-tetracosanol <=> NADPH + 3 H+ + (15Z)-tetracos-15-enal | EC 1.1.1.71; dG'0 8.9 +/- 0.8 kcal/mol (eQuilibrator); MetaCyc ALCOHOL-DEHYDROGENASE-NADP+-RXN; also called alcohol dehydrogenase [NAD(P)]; alcohol:NAD(P)+ oxidoreductase; aldehyde reductase (NADPH/NADH); retinal reductase; not balanced as written (CI:2)
rxn36011 | alcohol dehydrogenase [NAD(P)+] | NAD + 1-tetracosanol <=> NADH + 3 H+ + (15Z)-tetracos-15-enal | EC 1.1.1.71; dG'0 8.9 +/- 0.8 kcal/mol (eQuilibrator); MetaCyc ALCOHOL-DEHYDROGENASE-NADP+-RXN; also called alcohol dehydrogenase [NAD(P)]; alcohol:NAD(P)+ oxidoreductase; aldehyde reductase (NADPH/NADH); retinal reductase; not balanced as written (CI:2)
rxn36012 | alcohol dehydrogenase [NAD(P)+] | NADPH + (S)-(-)-Citronellal => NADP + H+ + d-Borneol | EC 1.1.1.71; MetaCyc ALCOHOL-DEHYDROGENASE-NADP+-RXN; also called alcohol dehydrogenase [NAD(P)]; alcohol:NAD(P)+ oxidoreductase; aldehyde reductase (NADPH/NADH); retinal reductase; not balanced as written (CI:-2)
rxn36013 | alcohol dehydrogenase [NAD(P)+] | NADH + (S)-(-)-Citronellal => NAD + H+ + d-Borneol | EC 1.1.1.71; MetaCyc ALCOHOL-DEHYDROGENASE-NADP+-RXN; also called alcohol dehydrogenase [NAD(P)]; alcohol:NAD(P)+ oxidoreductase; aldehyde reductase (NADPH/NADH); retinal reductase; not balanced as written (CI:-2)
rxn36014 | alcohol dehydrogenase [NAD(P)+] | NADPH + Decanal => NADP + 3 H+ + d-Borneol | EC 1.1.1.71; MetaCyc ALCOHOL-DEHYDROGENASE-NADP+-RXN; also called alcohol dehydrogenase [NAD(P)]; alcohol:NAD(P)+ oxidoreductase; aldehyde reductase (NADPH/NADH); retinal reductase; not balanced as written (CI:-4)
rxn36015 | alcohol dehydrogenase [NAD(P)+] | NADH + Decanal => NAD + 3 H+ + d-Borneol | EC 1.1.1.71; MetaCyc ALCOHOL-DEHYDROGENASE-NADP+-RXN; also called alcohol dehydrogenase [NAD(P)]; alcohol:NAD(P)+ oxidoreductase; aldehyde reductase (NADPH/NADH); retinal reductase; not balanced as written (CI:-4)
rxn36016 | alcohol dehydrogenase [NAD(P)+] | NADPH + H+ + Geranial => NADP + d-Borneol | EC 1.1.1.71; MetaCyc ALCOHOL-DEHYDROGENASE-NADP+-RXN; also called alcohol dehydrogenase [NAD(P)]; alcohol:NAD(P)+ oxidoreductase; aldehyde reductase (NADPH/NADH); retinal reductase
rxn36017 | alcohol dehydrogenase [NAD(P)+] | NADH + H+ + Geranial => NAD + d-Borneol | EC 1.1.1.71; MetaCyc ALCOHOL-DEHYDROGENASE-NADP+-RXN; also called alcohol dehydrogenase [NAD(P)]; alcohol:NAD(P)+ oxidoreductase; aldehyde reductase (NADPH/NADH); retinal reductase
rxn36018 | alcohol dehydrogenase [NAD(P)+] | NADPH + H+ + (S)-(-)-Citronellal => NADP + (+)-Neomenthol | EC 1.1.1.71; MetaCyc ALCOHOL-DEHYDROGENASE-NADP+-RXN; also called alcohol dehydrogenase [NAD(P)]; alcohol:NAD(P)+ oxidoreductase; aldehyde reductase (NADPH/NADH); retinal reductase
rxn36019 | alcohol dehydrogenase [NAD(P)+] | NADH + H+ + (S)-(-)-Citronellal => NAD + (+)-Neomenthol | EC 1.1.1.71; MetaCyc ALCOHOL-DEHYDROGENASE-NADP+-RXN; also called alcohol dehydrogenase [NAD(P)]; alcohol:NAD(P)+ oxidoreductase; aldehyde reductase (NADPH/NADH); retinal reductase
rxn36020 | alcohol dehydrogenase [NAD(P)+] | NADPH + Decanal => NADP + H+ + (+)-Neomenthol | EC 1.1.1.71; MetaCyc ALCOHOL-DEHYDROGENASE-NADP+-RXN; also called alcohol dehydrogenase [NAD(P)]; alcohol:NAD(P)+ oxidoreductase; aldehyde reductase (NADPH/NADH); retinal reductase; not balanced as written (CI:-2)
rxn36021 | alcohol dehydrogenase [NAD(P)+] | NADH + Decanal => NAD + H+ + (+)-Neomenthol | EC 1.1.1.71; MetaCyc ALCOHOL-DEHYDROGENASE-NADP+-RXN; also called alcohol dehydrogenase [NAD(P)]; alcohol:NAD(P)+ oxidoreductase; aldehyde reductase (NADPH/NADH); retinal reductase; not balanced as written (CI:-2)
rxn36022 | alcohol dehydrogenase [NAD(P)+] | NADPH + 3 H+ + Geranial => NADP + (+)-Neomenthol | EC 1.1.1.71; MetaCyc ALCOHOL-DEHYDROGENASE-NADP+-RXN; also called alcohol dehydrogenase [NAD(P)]; alcohol:NAD(P)+ oxidoreductase; aldehyde reductase (NADPH/NADH); retinal reductase; not balanced as written (CI:2)
rxn36023 | alcohol dehydrogenase [NAD(P)+] | NADH + 3 H+ + Geranial => NAD + (+)-Neomenthol | EC 1.1.1.71; MetaCyc ALCOHOL-DEHYDROGENASE-NADP+-RXN; also called alcohol dehydrogenase [NAD(P)]; alcohol:NAD(P)+ oxidoreductase; aldehyde reductase (NADPH/NADH); retinal reductase; not balanced as written (CI:2)
rxn36024 | alcohol dehydrogenase [NAD(P)+] | NADPH + (S)-(-)-Citronellal => NADP + H+ + (-)-Borneol | EC 1.1.1.71; MetaCyc ALCOHOL-DEHYDROGENASE-NADP+-RXN; also called alcohol dehydrogenase [NAD(P)]; alcohol:NAD(P)+ oxidoreductase; aldehyde reductase (NADPH/NADH); retinal reductase; not balanced as written (CI:-2)
rxn36025 | alcohol dehydrogenase [NAD(P)+] | NADH + (S)-(-)-Citronellal => NAD + H+ + (-)-Borneol | EC 1.1.1.71; MetaCyc ALCOHOL-DEHYDROGENASE-NADP+-RXN; also called alcohol dehydrogenase [NAD(P)]; alcohol:NAD(P)+ oxidoreductase; aldehyde reductase (NADPH/NADH); retinal reductase; not balanced as written (CI:-2)
rxn36026 | alcohol dehydrogenase [NAD(P)+] | NADPH + Decanal => NADP + 3 H+ + (-)-Borneol | EC 1.1.1.71; MetaCyc ALCOHOL-DEHYDROGENASE-NADP+-RXN; also called alcohol dehydrogenase [NAD(P)]; alcohol:NAD(P)+ oxidoreductase; aldehyde reductase (NADPH/NADH); retinal reductase; not balanced as written (CI:-4)
rxn36027 | alcohol dehydrogenase [NAD(P)+] | NADH + Decanal => NAD + 3 H+ + (-)-Borneol | EC 1.1.1.71; MetaCyc ALCOHOL-DEHYDROGENASE-NADP+-RXN; also called alcohol dehydrogenase [NAD(P)]; alcohol:NAD(P)+ oxidoreductase; aldehyde reductase (NADPH/NADH); retinal reductase; not balanced as written (CI:-4)
rxn36028 | alcohol dehydrogenase [NAD(P)+] | NADPH + H+ + Geranial => NADP + (-)-Borneol | EC 1.1.1.71; MetaCyc ALCOHOL-DEHYDROGENASE-NADP+-RXN; also called alcohol dehydrogenase [NAD(P)]; alcohol:NAD(P)+ oxidoreductase; aldehyde reductase (NADPH/NADH); retinal reductase
rxn36029 | alcohol dehydrogenase [NAD(P)+] | NADH + H+ + Geranial => NAD + (-)-Borneol | EC 1.1.1.71; MetaCyc ALCOHOL-DEHYDROGENASE-NADP+-RXN; also called alcohol dehydrogenase [NAD(P)]; alcohol:NAD(P)+ oxidoreductase; aldehyde reductase (NADPH/NADH); retinal reductase
rxn36030 | alcohol dehydrogenase [NAD(P)+] | NADPH + (S)-(-)-Citronellal => NADP + 3 H+ + (+)-trans-Carveol | EC 1.1.1.71; MetaCyc ALCOHOL-DEHYDROGENASE-NADP+-RXN; also called alcohol dehydrogenase [NAD(P)]; alcohol:NAD(P)+ oxidoreductase; aldehyde reductase (NADPH/NADH); retinal reductase; not balanced as written (CI:-4)
rxn36031 | alcohol dehydrogenase [NAD(P)+] | NADH + (S)-(-)-Citronellal => NAD + 3 H+ + (+)-trans-Carveol | EC 1.1.1.71; MetaCyc ALCOHOL-DEHYDROGENASE-NADP+-RXN; also called alcohol dehydrogenase [NAD(P)]; alcohol:NAD(P)+ oxidoreductase; aldehyde reductase (NADPH/NADH); retinal reductase; not balanced as written (CI:-4)
rxn36032 | alcohol dehydrogenase [NAD(P)+] | NADPH + Decanal => NADP + 5 H+ + (+)-trans-Carveol | EC 1.1.1.71; MetaCyc ALCOHOL-DEHYDROGENASE-NADP+-RXN; also called alcohol dehydrogenase [NAD(P)]; alcohol:NAD(P)+ oxidoreductase; aldehyde reductase (NADPH/NADH); retinal reductase; not balanced as written (CI:-6)
rxn36033 | alcohol dehydrogenase [NAD(P)+] | NADH + Decanal => NAD + 5 H+ + (+)-trans-Carveol | EC 1.1.1.71; MetaCyc ALCOHOL-DEHYDROGENASE-NADP+-RXN; also called alcohol dehydrogenase [NAD(P)]; alcohol:NAD(P)+ oxidoreductase; aldehyde reductase (NADPH/NADH); retinal reductase; not balanced as written (CI:-6)
rxn36034 | alcohol dehydrogenase [NAD(P)+] | NADPH + Geranial => NADP + H+ + (+)-trans-Carveol | EC 1.1.1.71; MetaCyc ALCOHOL-DEHYDROGENASE-NADP+-RXN; also called alcohol dehydrogenase [NAD(P)]; alcohol:NAD(P)+ oxidoreductase; aldehyde reductase (NADPH/NADH); retinal reductase; not balanced as written (CI:-2)
rxn36035 | alcohol dehydrogenase [NAD(P)+] | NADH + Geranial => NAD + H+ + (+)-trans-Carveol | EC 1.1.1.71; MetaCyc ALCOHOL-DEHYDROGENASE-NADP+-RXN; also called alcohol dehydrogenase [NAD(P)]; alcohol:NAD(P)+ oxidoreductase; aldehyde reductase (NADPH/NADH); retinal reductase; not balanced as written (CI:-2)
rxn36036 | alcohol dehydrogenase [NAD(P)+] | NADPH + (S)-(-)-Citronellal => NADP + 3 H+ + Perillyl alcohol | EC 1.1.1.71; MetaCyc ALCOHOL-DEHYDROGENASE-NADP+-RXN; also called alcohol dehydrogenase [NAD(P)]; alcohol:NAD(P)+ oxidoreductase; aldehyde reductase (NADPH/NADH); retinal reductase; not balanced as written (CI:-4)
rxn36037 | alcohol dehydrogenase [NAD(P)+] | NADH + (S)-(-)-Citronellal => NAD + 3 H+ + Perillyl alcohol | EC 1.1.1.71; MetaCyc ALCOHOL-DEHYDROGENASE-NADP+-RXN; also called alcohol dehydrogenase [NAD(P)]; alcohol:NAD(P)+ oxidoreductase; aldehyde reductase (NADPH/NADH); retinal reductase; not balanced as written (CI:-4)
rxn36038 | alcohol dehydrogenase [NAD(P)+] | NADPH + Decanal => NADP + 5 H+ + Perillyl alcohol | EC 1.1.1.71; MetaCyc ALCOHOL-DEHYDROGENASE-NADP+-RXN; also called alcohol dehydrogenase [NAD(P)]; alcohol:NAD(P)+ oxidoreductase; aldehyde reductase (NADPH/NADH); retinal reductase; not balanced as written (CI:-6)
rxn36039 | alcohol dehydrogenase [NAD(P)+] | NADH + Decanal => NAD + 5 H+ + Perillyl alcohol | EC 1.1.1.71; MetaCyc ALCOHOL-DEHYDROGENASE-NADP+-RXN; also called alcohol dehydrogenase [NAD(P)]; alcohol:NAD(P)+ oxidoreductase; aldehyde reductase (NADPH/NADH); retinal reductase; not balanced as written (CI:-6)
rxn36040 | alcohol dehydrogenase [NAD(P)+] | NADPH + Geranial => NADP + H+ + Perillyl alcohol | EC 1.1.1.71; MetaCyc ALCOHOL-DEHYDROGENASE-NADP+-RXN; also called alcohol dehydrogenase [NAD(P)]; alcohol:NAD(P)+ oxidoreductase; aldehyde reductase (NADPH/NADH); retinal reductase; not balanced as written (CI:-2)
rxn36041 | alcohol dehydrogenase [NAD(P)+] | NADH + Geranial => NAD + H+ + Perillyl alcohol | EC 1.1.1.71; MetaCyc ALCOHOL-DEHYDROGENASE-NADP+-RXN; also called alcohol dehydrogenase [NAD(P)]; alcohol:NAD(P)+ oxidoreductase; aldehyde reductase (NADPH/NADH); retinal reductase; not balanced as written (CI:-2)
rxn36042 | alcohol dehydrogenase [NAD(P)+] | NADPH + (S)-(-)-Citronellal => NADP + 3 H+ + (-)-trans-Isopiperitenol | EC 1.1.1.71; MetaCyc ALCOHOL-DEHYDROGENASE-NADP+-RXN; also called alcohol dehydrogenase [NAD(P)]; alcohol:NAD(P)+ oxidoreductase; aldehyde reductase (NADPH/NADH); retinal reductase; not balanced as written (CI:-4)
rxn36043 | alcohol dehydrogenase [NAD(P)+] | NADH + (S)-(-)-Citronellal => NAD + 3 H+ + (-)-trans-Isopiperitenol | EC 1.1.1.71; MetaCyc ALCOHOL-DEHYDROGENASE-NADP+-RXN; also called alcohol dehydrogenase [NAD(P)]; alcohol:NAD(P)+ oxidoreductase; aldehyde reductase (NADPH/NADH); retinal reductase; not balanced as written (CI:-4)
rxn36044 | alcohol dehydrogenase [NAD(P)+] | NADPH + Decanal => NADP + 5 H+ + (-)-trans-Isopiperitenol | EC 1.1.1.71; MetaCyc ALCOHOL-DEHYDROGENASE-NADP+-RXN; also called alcohol dehydrogenase [NAD(P)]; alcohol:NAD(P)+ oxidoreductase; aldehyde reductase (NADPH/NADH); retinal reductase; not balanced as written (CI:-6)
rxn36045 | alcohol dehydrogenase [NAD(P)+] | NADH + Decanal => NAD + 5 H+ + (-)-trans-Isopiperitenol | EC 1.1.1.71; MetaCyc ALCOHOL-DEHYDROGENASE-NADP+-RXN; also called alcohol dehydrogenase [NAD(P)]; alcohol:NAD(P)+ oxidoreductase; aldehyde reductase (NADPH/NADH); retinal reductase; not balanced as written (CI:-6)
rxn36046 | alcohol dehydrogenase [NAD(P)+] | NADPH + Geranial => NADP + H+ + (-)-trans-Isopiperitenol | EC 1.1.1.71; MetaCyc ALCOHOL-DEHYDROGENASE-NADP+-RXN; also called alcohol dehydrogenase [NAD(P)]; alcohol:NAD(P)+ oxidoreductase; aldehyde reductase (NADPH/NADH); retinal reductase; not balanced as written (CI:-2)
rxn36047 | alcohol dehydrogenase [NAD(P)+] | NADH + Geranial => NAD + H+ + (-)-trans-Isopiperitenol | EC 1.1.1.71; MetaCyc ALCOHOL-DEHYDROGENASE-NADP+-RXN; also called alcohol dehydrogenase [NAD(P)]; alcohol:NAD(P)+ oxidoreductase; aldehyde reductase (NADPH/NADH); retinal reductase; not balanced as written (CI:-2)
rxn36048 | alcohol dehydrogenase [NAD(P)+] | NADP + 1-methyl-1-propanol <=> NADPH + H+ + isobutanal | EC 1.1.1.71; dG'0 7.9 +/- 0.3 kcal/mol (eQuilibrator); MetaCyc ALCOHOL-DEHYDROGENASE-NADP+-RXN; also called alcohol dehydrogenase [NAD(P)]; alcohol:NAD(P)+ oxidoreductase; aldehyde reductase (NADPH/NADH); retinal reductase
rxn36049 | alcohol dehydrogenase [NAD(P)+] | NAD + 1-methyl-1-propanol <=> NADH + H+ + isobutanal | EC 1.1.1.71; dG'0 7.9 +/- 0.3 kcal/mol (eQuilibrator); MetaCyc ALCOHOL-DEHYDROGENASE-NADP+-RXN; also called alcohol dehydrogenase [NAD(P)]; alcohol:NAD(P)+ oxidoreductase; aldehyde reductase (NADPH/NADH); retinal reductase
rxn36050 | alcohol dehydrogenase [NAD(P)+] | NADP + 1-methyl-1-propanol <=> NADPH + 3 H+ + (Z)-but-2-enal | EC 1.1.1.71; dG'0 9.5 +/- 0.7 kcal/mol (eQuilibrator); MetaCyc ALCOHOL-DEHYDROGENASE-NADP+-RXN; also called alcohol dehydrogenase [NAD(P)]; alcohol:NAD(P)+ oxidoreductase; aldehyde reductase (NADPH/NADH); retinal reductase; not balanced as written (CI:2)
rxn36051 | alcohol dehydrogenase [NAD(P)+] | NAD + 1-methyl-1-propanol <=> NADH + 3 H+ + (Z)-but-2-enal | EC 1.1.1.71; dG'0 9.5 +/- 0.7 kcal/mol (eQuilibrator); MetaCyc ALCOHOL-DEHYDROGENASE-NADP+-RXN; also called alcohol dehydrogenase [NAD(P)]; alcohol:NAD(P)+ oxidoreductase; aldehyde reductase (NADPH/NADH); retinal reductase; not balanced as written (CI:2)
rxn36052 | alcohol dehydrogenase [NAD(P)+] | NADP + (S)-Propane-1,2-diol <=> NADPH + H+ + D-Lactaldehyde | EC 1.1.1.71; dG'0 4.6 +/- 0.9 kcal/mol (openTECR); MetaCyc ALCOHOL-DEHYDROGENASE-NADP+-RXN; also called alcohol dehydrogenase [NAD(P)]; alcohol:NAD(P)+ oxidoreductase; aldehyde reductase (NADPH/NADH); retinal reductase
rxn36053 | alcohol dehydrogenase [NAD(P)+] | NAD + (S)-Propane-1,2-diol <=> NADH + H+ + D-Lactaldehyde | EC 1.1.1.71; dG'0 6.9 +/- 0.3 kcal/mol (eQuilibrator); MetaCyc ALCOHOL-DEHYDROGENASE-NADP+-RXN; also called alcohol dehydrogenase [NAD(P)]; alcohol:NAD(P)+ oxidoreductase; aldehyde reductase (NADPH/NADH); retinal reductase
rxn36054 | alcohol dehydrogenase [NAD(P)+] | NADP + 1-Octanol <=> NADPH + H+ + 1-Octanal | EC 1.1.1.71; dG'0 1.5 +/- 1.6 kcal/mol (dGPredictor); MetaCyc ALCOHOL-DEHYDROGENASE-NADP+-RXN; Rhea 58384, 58385, 58386, 58387; also called alcohol dehydrogenase [NAD(P)]; alcohol:NAD(P)+ oxidoreductase; aldehyde reductase (NADPH/NADH); retinal reductase
rxn36055 | alcohol dehydrogenase [NAD(P)+] | NADPH + (S)-(-)-Citronellal => NADP + H+ + (L)-alpha-Terpineol | EC 1.1.1.71; MetaCyc ALCOHOL-DEHYDROGENASE-NADP+-RXN; also called alcohol dehydrogenase [NAD(P)]; alcohol:NAD(P)+ oxidoreductase; aldehyde reductase (NADPH/NADH); retinal reductase; not balanced as written (CI:-2)
rxn36056 | alcohol dehydrogenase [NAD(P)+] | NADH + (S)-(-)-Citronellal => NAD + H+ + (L)-alpha-Terpineol | EC 1.1.1.71; MetaCyc ALCOHOL-DEHYDROGENASE-NADP+-RXN; also called alcohol dehydrogenase [NAD(P)]; alcohol:NAD(P)+ oxidoreductase; aldehyde reductase (NADPH/NADH); retinal reductase; not balanced as written (CI:-2)
rxn36057 | alcohol dehydrogenase [NAD(P)+] | NADPH + Decanal => NADP + 3 H+ + (L)-alpha-Terpineol | EC 1.1.1.71; MetaCyc ALCOHOL-DEHYDROGENASE-NADP+-RXN; also called alcohol dehydrogenase [NAD(P)]; alcohol:NAD(P)+ oxidoreductase; aldehyde reductase (NADPH/NADH); retinal reductase; not balanced as written (CI:-4)
rxn36058 | alcohol dehydrogenase [NAD(P)+] | NADH + Decanal => NAD + 3 H+ + (L)-alpha-Terpineol | EC 1.1.1.71; MetaCyc ALCOHOL-DEHYDROGENASE-NADP+-RXN; also called alcohol dehydrogenase [NAD(P)]; alcohol:NAD(P)+ oxidoreductase; aldehyde reductase (NADPH/NADH); retinal reductase; not balanced as written (CI:-4)
rxn36059 | alcohol dehydrogenase [NAD(P)+] | NADPH + H+ + Geranial => NADP + (L)-alpha-Terpineol | EC 1.1.1.71; MetaCyc ALCOHOL-DEHYDROGENASE-NADP+-RXN; also called alcohol dehydrogenase [NAD(P)]; alcohol:NAD(P)+ oxidoreductase; aldehyde reductase (NADPH/NADH); retinal reductase
rxn36060 | alcohol dehydrogenase [NAD(P)+] | NADH + H+ + Geranial => NAD + (L)-alpha-Terpineol | EC 1.1.1.71; MetaCyc ALCOHOL-DEHYDROGENASE-NADP+-RXN; also called alcohol dehydrogenase [NAD(P)]; alcohol:NAD(P)+ oxidoreductase; aldehyde reductase (NADPH/NADH); retinal reductase
rxn36061 | alcohol dehydrogenase [NAD(P)+] | NADPH + H+ + (S)-(-)-Citronellal => NADP + (+)-isomenthol | EC 1.1.1.71; MetaCyc ALCOHOL-DEHYDROGENASE-NADP+-RXN; also called alcohol dehydrogenase [NAD(P)]; alcohol:NAD(P)+ oxidoreductase; aldehyde reductase (NADPH/NADH); retinal reductase
rxn36062 | alcohol dehydrogenase [NAD(P)+] | NADH + H+ + (S)-(-)-Citronellal => NAD + (+)-isomenthol | EC 1.1.1.71; MetaCyc ALCOHOL-DEHYDROGENASE-NADP+-RXN; also called alcohol dehydrogenase [NAD(P)]; alcohol:NAD(P)+ oxidoreductase; aldehyde reductase (NADPH/NADH); retinal reductase
rxn36063 | alcohol dehydrogenase [NAD(P)+] | NADPH + Decanal => NADP + H+ + (+)-isomenthol | EC 1.1.1.71; MetaCyc ALCOHOL-DEHYDROGENASE-NADP+-RXN; also called alcohol dehydrogenase [NAD(P)]; alcohol:NAD(P)+ oxidoreductase; aldehyde reductase (NADPH/NADH); retinal reductase; not balanced as written (CI:-2)
rxn36064 | alcohol dehydrogenase [NAD(P)+] | NADH + Decanal => NAD + H+ + (+)-isomenthol | EC 1.1.1.71; MetaCyc ALCOHOL-DEHYDROGENASE-NADP+-RXN; also called alcohol dehydrogenase [NAD(P)]; alcohol:NAD(P)+ oxidoreductase; aldehyde reductase (NADPH/NADH); retinal reductase; not balanced as written (CI:-2)
rxn36065 | alcohol dehydrogenase [NAD(P)+] | NADPH + 3 H+ + Geranial => NADP + (+)-isomenthol | EC 1.1.1.71; MetaCyc ALCOHOL-DEHYDROGENASE-NADP+-RXN; also called alcohol dehydrogenase [NAD(P)]; alcohol:NAD(P)+ oxidoreductase; aldehyde reductase (NADPH/NADH); retinal reductase; not balanced as written (CI:2)
rxn36066 | alcohol dehydrogenase [NAD(P)+] | NADH + 3 H+ + Geranial => NAD + (+)-isomenthol | EC 1.1.1.71; MetaCyc ALCOHOL-DEHYDROGENASE-NADP+-RXN; also called alcohol dehydrogenase [NAD(P)]; alcohol:NAD(P)+ oxidoreductase; aldehyde reductase (NADPH/NADH); retinal reductase; not balanced as written (CI:2)
rxn36067 | alcohol dehydrogenase [NAD(P)+] | NADPH + H+ + (S)-(-)-Citronellal => NADP + (+)-neoisomenthol | EC 1.1.1.71; MetaCyc ALCOHOL-DEHYDROGENASE-NADP+-RXN; also called alcohol dehydrogenase [NAD(P)]; alcohol:NAD(P)+ oxidoreductase; aldehyde reductase (NADPH/NADH); retinal reductase
rxn36068 | alcohol dehydrogenase [NAD(P)+] | NADH + H+ + (S)-(-)-Citronellal => NAD + (+)-neoisomenthol | EC 1.1.1.71; MetaCyc ALCOHOL-DEHYDROGENASE-NADP+-RXN; also called alcohol dehydrogenase [NAD(P)]; alcohol:NAD(P)+ oxidoreductase; aldehyde reductase (NADPH/NADH); retinal reductase
rxn36069 | alcohol dehydrogenase [NAD(P)+] | NADPH + Decanal => NADP + H+ + (+)-neoisomenthol | EC 1.1.1.71; MetaCyc ALCOHOL-DEHYDROGENASE-NADP+-RXN; also called alcohol dehydrogenase [NAD(P)]; alcohol:NAD(P)+ oxidoreductase; aldehyde reductase (NADPH/NADH); retinal reductase; not balanced as written (CI:-2)
rxn36070 | alcohol dehydrogenase [NAD(P)+] | NADH + Decanal => NAD + H+ + (+)-neoisomenthol | EC 1.1.1.71; MetaCyc ALCOHOL-DEHYDROGENASE-NADP+-RXN; also called alcohol dehydrogenase [NAD(P)]; alcohol:NAD(P)+ oxidoreductase; aldehyde reductase (NADPH/NADH); retinal reductase; not balanced as written (CI:-2)
rxn36071 | alcohol dehydrogenase [NAD(P)+] | NADPH + 3 H+ + Geranial => NADP + (+)-neoisomenthol | EC 1.1.1.71; MetaCyc ALCOHOL-DEHYDROGENASE-NADP+-RXN; also called alcohol dehydrogenase [NAD(P)]; alcohol:NAD(P)+ oxidoreductase; aldehyde reductase (NADPH/NADH); retinal reductase; not balanced as written (CI:2)
rxn36072 | alcohol dehydrogenase [NAD(P)+] | NADH + 3 H+ + Geranial => NAD + (+)-neoisomenthol | EC 1.1.1.71; MetaCyc ALCOHOL-DEHYDROGENASE-NADP+-RXN; also called alcohol dehydrogenase [NAD(P)]; alcohol:NAD(P)+ oxidoreductase; aldehyde reductase (NADPH/NADH); retinal reductase; not balanced as written (CI:2)
rxn36073 | alcohol dehydrogenase [NAD(P)+] | NADPH + 8-Oxogeranial => NADP + 3 H+ + Eugenol | EC 1.1.1.71; MetaCyc ALCOHOL-DEHYDROGENASE-NADP+-RXN; also called alcohol dehydrogenase [NAD(P)]; alcohol:NAD(P)+ oxidoreductase; aldehyde reductase (NADPH/NADH); retinal reductase; not balanced as written (CI:-4)
rxn36074 | alcohol dehydrogenase [NAD(P)+] | NADH + 8-Oxogeranial => NAD + 3 H+ + Eugenol | EC 1.1.1.71; MetaCyc ALCOHOL-DEHYDROGENASE-NADP+-RXN; also called alcohol dehydrogenase [NAD(P)]; alcohol:NAD(P)+ oxidoreductase; aldehyde reductase (NADPH/NADH); retinal reductase; not balanced as written (CI:-4)
rxn36075 | alcohol dehydrogenase [NAD(P)+] | NADP + Optal <=> NADPH + H+ + Propanal | EC 1.1.1.71; MetaCyc ALCOHOL-DEHYDROGENASE-NADP+-RXN; Rhea 64712, 64713, 64714, 64715; also called alcohol dehydrogenase [NAD(P)]; alcohol:NAD(P)+ oxidoreductase; aldehyde reductase (NADPH/NADH); retinal reductase
rxn36076 | alcohol dehydrogenase [NAD(P)+] | NADP + H+ + Fenchyl alcohol <=> NADPH + (S)-(-)-Citronellal | EC 1.1.1.71; MetaCyc ALCOHOL-DEHYDROGENASE-NADP+-RXN; also called alcohol dehydrogenase [NAD(P)]; alcohol:NAD(P)+ oxidoreductase; aldehyde reductase (NADPH/NADH); retinal reductase; not balanced as written (CI:-2)
rxn36077 | alcohol dehydrogenase [NAD(P)+] | NAD + H+ + Fenchyl alcohol <=> NADH + (S)-(-)-Citronellal | EC 1.1.1.71; MetaCyc ALCOHOL-DEHYDROGENASE-NADP+-RXN; also called alcohol dehydrogenase [NAD(P)]; alcohol:NAD(P)+ oxidoreductase; aldehyde reductase (NADPH/NADH); retinal reductase; not balanced as written (CI:-2)
rxn36078 | alcohol dehydrogenase [NAD(P)+] | NADPH + Decanal => NADP + 3 H+ + Fenchyl alcohol | EC 1.1.1.71; MetaCyc ALCOHOL-DEHYDROGENASE-NADP+-RXN; also called alcohol dehydrogenase [NAD(P)]; alcohol:NAD(P)+ oxidoreductase; aldehyde reductase (NADPH/NADH); retinal reductase; not balanced as written (CI:-4)
rxn36079 | alcohol dehydrogenase [NAD(P)+] | NADH + Decanal => NAD + 3 H+ + Fenchyl alcohol | EC 1.1.1.71; MetaCyc ALCOHOL-DEHYDROGENASE-NADP+-RXN; also called alcohol dehydrogenase [NAD(P)]; alcohol:NAD(P)+ oxidoreductase; aldehyde reductase (NADPH/NADH); retinal reductase; not balanced as written (CI:-4)
rxn36080 | alcohol dehydrogenase [NAD(P)+] | NADP + Fenchyl alcohol <=> NADPH + H+ + Geranial | EC 1.1.1.71; MetaCyc ALCOHOL-DEHYDROGENASE-NADP+-RXN; also called alcohol dehydrogenase [NAD(P)]; alcohol:NAD(P)+ oxidoreductase; aldehyde reductase (NADPH/NADH); retinal reductase
rxn36081 | alcohol dehydrogenase [NAD(P)+] | NAD + Fenchyl alcohol <=> NADH + H+ + Geranial | EC 1.1.1.71; MetaCyc ALCOHOL-DEHYDROGENASE-NADP+-RXN; also called alcohol dehydrogenase [NAD(P)]; alcohol:NAD(P)+ oxidoreductase; aldehyde reductase (NADPH/NADH); retinal reductase
rxn36082 | alcohol dehydrogenase [NAD(P)+] | NADP + (3R,6E)-Nerolidol => NADPH + 3 H+ + artemisinic aldehyde | EC 1.1.1.71; MetaCyc ALCOHOL-DEHYDROGENASE-NADP+-RXN; also called alcohol dehydrogenase [NAD(P)]; alcohol:NAD(P)+ oxidoreductase; aldehyde reductase (NADPH/NADH); retinal reductase; not balanced as written (CI:2)
rxn36083 | alcohol dehydrogenase [NAD(P)+] | NAD + (3R,6E)-Nerolidol => NADH + 3 H+ + artemisinic aldehyde | EC 1.1.1.71; MetaCyc ALCOHOL-DEHYDROGENASE-NADP+-RXN; also called alcohol dehydrogenase [NAD(P)]; alcohol:NAD(P)+ oxidoreductase; aldehyde reductase (NADPH/NADH); retinal reductase; not balanced as written (CI:2)
rxn36084 | alcohol dehydrogenase [NAD(P)+] | NADP + (2Z,6Z)-3,7,11-trimethyldodeca-2,6,10-trien-1-ol => NADPH + 3 H+ + artemisinic aldehyde | EC 1.1.1.71; MetaCyc ALCOHOL-DEHYDROGENASE-NADP+-RXN; also called alcohol dehydrogenase [NAD(P)]; alcohol:NAD(P)+ oxidoreductase; aldehyde reductase (NADPH/NADH); retinal reductase; not balanced as written (CI:2)
rxn36085 | alcohol dehydrogenase [NAD(P)+] | NAD + (2Z,6Z)-3,7,11-trimethyldodeca-2,6,10-trien-1-ol => NADH + 3 H+ + artemisinic aldehyde | EC 1.1.1.71; MetaCyc ALCOHOL-DEHYDROGENASE-NADP+-RXN; also called alcohol dehydrogenase [NAD(P)]; alcohol:NAD(P)+ oxidoreductase; aldehyde reductase (NADPH/NADH); retinal reductase; not balanced as written (CI:2)
rxn36086 | alcohol dehydrogenase [NAD(P)+] | NADP + (2E,6Z)-3,7,11-trimethyldodeca-2,6,10-trien-1-ol => NADPH + 3 H+ + artemisinic aldehyde | EC 1.1.1.71; MetaCyc ALCOHOL-DEHYDROGENASE-NADP+-RXN; also called alcohol dehydrogenase [NAD(P)]; alcohol:NAD(P)+ oxidoreductase; aldehyde reductase (NADPH/NADH); retinal reductase; not balanced as written (CI:2)
rxn36087 | alcohol dehydrogenase [NAD(P)+] | NAD + (2E,6Z)-3,7,11-trimethyldodeca-2,6,10-trien-1-ol => NADH + 3 H+ + artemisinic aldehyde | EC 1.1.1.71; MetaCyc ALCOHOL-DEHYDROGENASE-NADP+-RXN; also called alcohol dehydrogenase [NAD(P)]; alcohol:NAD(P)+ oxidoreductase; aldehyde reductase (NADPH/NADH); retinal reductase; not balanced as written (CI:2)
rxn36088 | alcohol dehydrogenase [NAD(P)+] | NADP + (3R,6E)-Nerolidol => NADPH + H+ + (11R)-dihydroartemisinic aldehyde | EC 1.1.1.71; MetaCyc ALCOHOL-DEHYDROGENASE-NADP+-RXN; also called alcohol dehydrogenase [NAD(P)]; alcohol:NAD(P)+ oxidoreductase; aldehyde reductase (NADPH/NADH); retinal reductase
rxn36089 | alcohol dehydrogenase [NAD(P)+] | NAD + (3R,6E)-Nerolidol => NADH + H+ + (11R)-dihydroartemisinic aldehyde | EC 1.1.1.71; MetaCyc ALCOHOL-DEHYDROGENASE-NADP+-RXN; also called alcohol dehydrogenase [NAD(P)]; alcohol:NAD(P)+ oxidoreductase; aldehyde reductase (NADPH/NADH); retinal reductase